Curated chemical-gene interactions, Comparative Toxicogenomics Database
Organism: Gallus gallus

The compound results in increased expression of mRNA:
- HOXB6, HOXB8, RARB (PMID 9006080)

Interactions in context:
- [the compound co-treated with 4-(2-(5,6,7,8-tetrahydro-5,5,8,8-tetramethyl-2-naphthalenyl)-1-propenyl)benzoic acid] results in increased expression of HOXB1 mRNA (PMID 9006080)
- 4-(2-(5,6,7,8-tetrahydro-5,5,8,8-tetramethyl-2-naphthalenyl)-1-propenyl)benzoic acid promotes the reaction [the compound results in increased expression of HOXB6 mRNA] (PMID 9006080)
- 4-(2-(5,6,7,8-tetrahydro-5,5,8,8-tetramethyl-2-naphthalenyl)-1-propenyl)benzoic acid promotes the reaction [the compound results in increased expression of HOXB8 mRNA] (PMID 9006080)
- the compound inhibits the reaction [4-(2-(5,6,7,8-tetrahydro-5,5,8,8-tetramethyl-2-naphthalenyl)-1-propenyl)benzoic acid results in decreased expression of OTX2 mRNA] (PMID 9006080)
- 4-(2-(5,6,7,8-tetrahydro-5,5,8,8-tetramethyl-2-naphthalenyl)-1-propenyl)benzoic acid promotes the reaction [the compound results in increased expression of RARB mRNA] (PMID 9006080)
- the compound promotes the reaction [4-(2-(5,6,7,8-tetrahydro-5,5,8,8-tetramethyl-2-naphthalenyl)-1-propenyl)benzoic acid results in increased expression of RARB mRNA] (PMID 9006080)

Compound: Bexarotene (MeSH D000077610)
